# POG1 regulon

Organism: Saccharomyces cerevisiae S288c
Source: YEASTRACT+
Targets: 1 genes: 1 with DNA binding evidence, 0 with expression evidence, 0 with both
Sign: positive means that the factor raises the gene's expression

ChIP (direct evidence; Tam 2020, PMID 32385261). Strain SK1. Condition: Cells grown until pre-sporulation stage and were shifted to SPO medium. Genes bound (1):
IME1

ChIP (direct evidence; Tam 2020, PMID 32385261). Strain SK1. Condition: Cells grown until pre-sporulation stage and were shifted to SPO medium+ glucose. Genes bound (1):
IME1

ChIP (direct evidence; Tam 2020, PMID 32385261). Strain SK1. Condition: Cells grown until pre-sporulation stage and were shifted to YPD medium. Genes bound (1):
IME1

ChIP (direct evidence; Tam 2020, PMID 32385261). Strain SK1. Condition: Cells grown until pre-sporulation stage and were shifted to YP medium. Genes bound (1):
IME1

ChIP (direct evidence; Tam 2020, PMID 32385261). Strain SK1. Condition: Shift from rich medium to pre-sporulation medium (SPO), 0 hours timepoint. Genes bound (1):
IME1

Systematic name: YIL122W
Product: Pog1p
